1,2-Dihydroxy-7-hydroxymethylnaphthalene (cpd09808) in ModelSEED biochemistry

formula C11H10O3, charge 0, mass 190.0; SMILES OCc1ccc2ccc(O)c(O)c2c1; InChIKey WJAGQFGIDQJIGK-UHFFFAOYSA-N

KEGG C14105

Formed in:
- NAD + cis-1,2-Dihydroxy-1,2-dihydro-7-hydroxymethylnaphthalene => NADH + H+ + 1,2-Dihydroxy-7-hydroxymethylnaphthalene (rxn04740, EC 1.3.1.29)
Consumed in:
- O2 + 1,2-Dihydroxy-7-hydroxymethylnaphthalene => H+ + 2-Hydroxy-7-hydroxymethylchromene-2-carboxylate (rxn04741, EC 1.13.-.-)